MNXR203782: reaction in the MetaNetX namespace

Reaction: AH2 (MNXM1105763) + 3-iodo-L-thyronine (MNXM6832) = L-thyronine (MNXM13043) + iodide (MNXM1371248) + A (MNXM35)
Not balanced or not checked.
Compounds:
- AH2 (MNXM1105763; chebi:17499), H4*, charge 0, SMILES [H][*]([H])([H])[H]
- 3-iodo-L-thyronine (MNXM6832; chebi:232627), C15H14INO4, charge 0, SMILES [NH3+][C@@H](CC1=CC=C(OC2=CC=C(O)C=C2)C(I)=C1)C(=O)[O-]
- L-thyronine (MNXM13043; chebi:233333), C15H15NO4, charge 0, SMILES [NH3+][C@@H](CC1=CC=C(OC2=CC=C(O)C=C2)C=C1)C(=O)[O-]
- iodide (MNXM1371248; chebi:16382), I, charge -1, SMILES [I-]
- A (MNXM35; chebi:13193), H4*, charge 0, SMILES [H][*]([H])([H])[H]

The same reaction in each source database:
- Rhea 83771: L-thyronine + iodide + A + H(+) = 3-iodo-L-thyronine + AH2
